Reaction: 4alpha-hydroxyformyl-4beta-methyl-5alpha-cholest-8-en-3beta-ol + 2 FERRICYTOCHROME-B5 + 2 H2O = 4alpha-hydroxymethyl-4beta-methyl-5alpha-cholest-8-en-3beta-ol + 2 FERROCYTOCHROME-B5 + O2
Not balanced or not checked.
Compounds:
- 4alpha-hydroxyformyl-4beta-methyl-5alpha-cholest-8-en-3beta-ol (MNXM726079; chebi:87046), C29H48O2, charge 0, SMILES CC(C)CCC[C@@H](C)[C@H]1CC[C@H]2C3=C(CC[C@]12C)[C@@]1(C)CC[C@H](O)[C@@](C)(C=O)[C@@H]1CC3
- FERRICYTOCHROME-B5 (MNXM726595; seedM:cpd27029), C34H30FeN4O4*, charge -1, SMILES [*][Fe-]123N4C5=CC6=C(C=C)C(C)=C(C=C7C(C)=C(CCC(=O)[O-])C(=[N+]71)[CH+]C1=C(CCC(=O)[O-])C(C)=C(C=C4C(C=C)=C5C)N12)N63
- H2O (WATER; mnx:WATER), H2O, charge 0, SMILES [H]O[H]
- 4alpha-hydroxymethyl-4beta-methyl-5alpha-cholest-8-en-3beta-ol (MNXM726095; chebi:87045), C29H50O2, charge 0, SMILES CC(C)CCC[C@@H](C)[C@H]1CC[C@H]2C3=C(CC[C@]12C)[C@@]1(C)CC[C@H](O)[C@@](C)(CO)[C@@H]1CC3
- FERROCYTOCHROME-B5 (MNXM726613; seedM:cpd27031), C34H30FeN4O4*, charge -2, SMILES [*][Fe-2]123N4C5=CC6=C(C=C)C(C)=C(C=C7C(C)=C(CCC(=O)[O-])C(=[N+]71)[CH+]C1=C(CCC(=O)[O-])C(C)=C(C=C4C(C=C)=C5C)N12)N63
- O2 (MNXM735438; chebi:15379), O2, charge 0, SMILES O=O

The same reaction in each source database:
- ModelSEED: O2 + 2 H+ + 4alpha-hydroxymethyl-4beta-methyl-5alpha-cholesta-8-en-3beta-ol + 2 FERROCYTOCHROME-B5 = 2 H2O + 4alpha-formyl-4beta-methyl-5alpha-cholesta-8-en-3beta-ol + 2 FERRICYTOCHROME-B5

Names: 4alpha-hydroxymethyl-4beta-methyl-5alpha-cholesta-8-en-3beta-ol 4-dehydrogenase

Source identifiers: ModelSEED rxn40495
MetaNetX MNXR183512
